# Mycinamicin II
KEGG compound C15680
Also called: Mirosamicin

## Properties
* Formula: C37H61NO13
* Exact mass: 727.4143
* Mol weight: 727.88
* Sequence: 0 Mtk  1 Mtd  2 Mad  3 Man  4 Mte  5 Mtk  6 Mtd  7 Man
* Type: PK
* Organism: Micromonospora griseorubida
* Gene: 0-2 mycAI [UP:Q83WF0]; 3 mycAII [UP:Q83WE9]; 4-5 mycAIII [UP:Q83WE8]; 6 mycAIV [UP:Q83WE7]; 7 mycAV [UP:Q83WE6]

## Reactions
* Mycinamicin V + NADPH + Oxygen + H+ <=> Mycinamicin II + NADP+ + H2O (R10878, EC 1.14.13.-)

## Pathways
* Biosynthesis of 12-, 14- and 16-membered macrolides (map00522)
* Metabolic pathways (map01100)
* Biosynthesis of secondary metabolites (map01110)

## Modules
* Mycinamicin biosynthesis, malonyl-CoA + methylmalonyl-CoA => protomycinolide IV => mycinamicin II (M00934)

## Classification
* Lipids > PK  Polyketides > PK04 Macrolides and lactone polyketides
* Secondary metabolites in pathway maps [br08011.html] > Biosynthetic pathways and modules of secondary metabolites

## Cross-references
* CAS: 73684-69-2
* PubChem: 47205006
* ChEBI: 80018
* KNApSAcK: C00018282
* PDB-CCD: QTZ[PDBj]
* J-GLOBAL: J134.049B
